EC 2.7.1.161: CTP-dependent riboflavin kinase

Class: Transferases (EC 2.-.-.-) > Transferring phosphorus-containing groups (EC 2.7.-.-) > Phosphotransferases with an alcohol group as acceptor (EC 2.7.1.-)
Reaction catalysed:
- riboflavin + CTP = CDP + FMN + H(+)
Rhea reactions: riboflavin + CTP = CDP + FMN + H(+) (RHEA:25021)
Comments:
- This archaeal enzyme differs from EC 2.7.1.26 in using CTP as the donor nucleotide.
- UTP, but not ATP or GTP, can also act as a phosphate donor but it is at least an order of magnitude less efficient than CTP.
- Formerly EC 2.7.1.n2.
Cofactors recorded on its proteins: Mg(2+) (47)
Pathways recorded on its proteins:
- Cofactor biosynthesis; FMN biosynthesis; FMN from riboflavin (CTP route) (47)

Swiss-Prot proteins (47 in 47 organisms):
- Aeropyrum pernix (strain ATCC 700893 / DSM 11879 / JCM 9820 / NBRC 100138 / K1): ribK (Q9YA27)
- Archaeoglobus fulgidus (strain ATCC 49558 / DSM 4304 / JCM 9628 / NBRC 100126 / VC-16): ribK (O28174)
- Caldivirga maquilingensis (strain ATCC 700844 / DSM 13496 / JCM 10307 / IC-167): ribK (A8ME45)
- Cenarchaeum symbiosum (strain A): ribK (A0RTV6)
- Haloarcula marismortui (strain ATCC 43049 / DSM 3752 / JCM 8966 / VKM B-1809) (Halobacterium marismortui): ribK (Q5UY62)
- Halobacterium salinarum (strain ATCC 700922 / JCM 11081 / NRC-1) (Halobacterium halobium): ribK (Q9HNF4)
- Haloquadratum walsbyi (strain DSM 16790 / HBSQ001): ribK (Q18FC4)
- Hyperthermus butylicus (strain DSM 5456 / JCM 9403 / PLM1-5): ribK (A2BK57)
- Ignicoccus hospitalis (strain KIN4/I / DSM 18386 / JCM 14125): ribK (A8A9X7)
- Metallosphaera sedula (strain ATCC 51363 / DSM 5348 / JCM 9185 / NBRC 15509 / TH2): ribK (A4YHJ0)
- Methanobrevibacter smithii (strain ATCC 35061 / DSM 861 / OCM 144 / PS): ribK (A5UMN4)
- Methanocaldococcus jannaschii (strain ATCC 43067 / DSM 2661 / JAL-1 / JCM 10045 / NBRC 100440) (Methanococcus jannaschii): ribK (Q60365)
- Methanocella arvoryzae (strain DSM 22066 / NBRC 105507 / MRE50): ribK (Q0W6F7)
- Methanococcoides burtonii (strain DSM 6242 / NBRC 107633 / OCM 468 / ACE-M): ribK (Q12VB0)
- Methanococcus aeolicus (strain ATCC BAA-1280 / DSM 17508 / OCM 812 / Nankai-3): ribK (A6UVI4)
- Methanococcus maripaludis (strain C5 / ATCC BAA-1333): ribK (A4G005)
- Methanococcus maripaludis (strain C6 / ATCC BAA-1332): ribK (A9A8B2)
- Methanococcus maripaludis (strain C7 / ATCC BAA-1331): ribK (A6VIH3)
- Methanococcus maripaludis (strain DSM 14266 / JCM 13030 / NBRC 101832 / S2 / LL): ribK (Q6M0T4)
- Methanococcus vannielii (strain ATCC 35089 / DSM 1224 / JCM 13029 / OCM 148 / SB): ribK (A6URG2)
- Methanocorpusculum labreanum (strain ATCC 43576 / DSM 4855 / Z): ribK (A2STY4)
- Methanoculleus marisnigri (strain ATCC 35101 / DSM 1498 / JR1): ribK (A3CY32)
- Methanopyrus kandleri (strain AV19 / DSM 6324 / JCM 9639 / NBRC 100938): ribK (Q8TVJ1)
- Methanoregula boonei (strain DSM 21154 / JCM 14090 / 6A8): ribK (A7I4M1)
- Methanosarcina acetivorans (strain ATCC 35395 / DSM 2834 / JCM 12185 / C2A): ribK (Q8TT90)
- Methanosarcina barkeri (strain Fusaro / DSM 804): ribK (Q46CB8)
- Methanosarcina mazei (strain ATCC BAA-159 / DSM 3647 / Goe1 / Go1 / JCM 11833 / OCM 88) (Methanosarcina frisia): ribK (Q8PW87)
- Methanosphaera stadtmanae (strain ATCC 43021 / DSM 3091 / JCM 11832 / MCB-3): ribK (Q2NHN9)
- Methanospirillum hungatei JF-1 (strain ATCC 27890 / DSM 864 / NBRC 100397 / JF-1): ribK (Q2FPM5)
- Methanothermobacter thermautotrophicus (strain ATCC 29096 / DSM 1053 / JCM 10044 / NBRC 100330 / Delta H) (Methanobacterium thermoautotrophicum): ribK (O27544)
- Natronomonas pharaonis (strain ATCC 35678 / DSM 2160 / CIP 103997 / JCM 8858 / NBRC 14720 / NCIMB 2260 / Gabara) (Halobacterium pharaonis): ribK (Q3IUQ3)
- Picrophilus torridus (strain ATCC 700027 / DSM 9790 / JCM 10055 / NBRC 100828 / KAW 2/3): ribK (Q6L0E8)
- Pyrobaculum aerophilum (strain ATCC 51768 / DSM 7523 / JCM 9630 / CIP 104966 / NBRC 100827 / IM2): ribK (Q8ZVR7)
- Pyrobaculum arsenaticum (strain DSM 13514 / JCM 11321 / PZ6): ribK (A4WJ34)
- Pyrobaculum calidifontis (strain DSM 21063 / JCM 11548 / VA1): ribK (A3MV29)
- Pyrobaculum islandicum (strain DSM 4184 / JCM 9189 / GEO3): ribK (A1RT34)
- Pyrococcus abyssi (strain GE5 / Orsay): ribK (Q9UYX4)
- Pyrococcus furiosus (strain ATCC 43587 / DSM 3638 / JCM 8422 / Vc1): ribK (Q8U262)
- Pyrococcus horikoshii (strain ATCC 700860 / DSM 12428 / JCM 9974 / NBRC 100139 / OT-3): ribK (O58393)
- Saccharolobus solfataricus (strain ATCC 35092 / DSM 1617 / JCM 11322 / P2) (Sulfolobus solfataricus): ribK (Q97ZG3)
- Staphylothermus marinus (strain ATCC 43588 / DSM 3639 / JCM 9404 / F1): ribK (A3DNT5)
- Sulfolobus acidocaldarius (strain ATCC 33909 / DSM 639 / JCM 8929 / NBRC 15157 / NCIMB 11770): ribK (Q4J963)
- Sulfurisphaera tokodaii (strain DSM 16993 / JCM 10545 / NBRC 100140 / 7) (Sulfolobus tokodaii): ribK (Q971U9)
- Thermococcus kodakarensis (strain ATCC BAA-918 / JCM 12380 / KOD1) (Pyrococcus kodakaraensis (strain KOD1)): ribK (Q5JGN9)
- Thermofilum pendens (strain DSM 2475 / Hrk 5): ribK (A1RWC8)
- Thermoplasma acidophilum (strain ATCC 25905 / DSM 1728 / JCM 9062 / NBRC 15155 / AMRC-C165): ribK (Q9HJA6)
- Thermoplasma volcanium (strain ATCC 51530 / DSM 4299 / JCM 9571 / NBRC 15438 / GSS1): ribK (Q97BD7)
